Chorismate biosynthesis in Wolinella succinogenes (strain ATCC 29543 / DSM 1740 / CCUG 13145 / JCM 31913 / LMG 7466 / NCTC 11488 / FDC 602W) (Vibrio succinogenes)

Class: Metabolic intermediate biosynthesis

Sub-pathway: chorismate from D-erythrose 4-phosphate and phosphoenolpyruvate
Step 2 of 7: 3-dehydroquinate synthase, gene aroB (WS1517), UniProt Q7M8N9, EC 4.2.3.4
  7-phospho-2-dehydro-3-deoxy-D-arabino-heptonate = 3-dehydroquinate + phosphate [RHEA:21968]
  Cofactors: NAD(+), Co(2+), Zn(2+)
  Location: Cytoplasm
  Function: Catalyzes the conversion of 3-deoxy-D-arabino-heptulosonate 7-phosphate (DAHP) to dehydroquinate (DHQ).
  Evidence for the pathway: by sequence model
Step 3 of 7: 3-dehydroquinate dehydratase, gene aroQ (WS1645), UniProt Q7M8I1, EC 4.2.1.10
  3-dehydroquinate = 3-dehydroshikimate + H2O [RHEA:21096]
  Evidence for the pathway: by sequence model
Step 6 of 7: 3-phosphoshikimate 1-carboxyvinyltransferase, gene aroA (WS1309), UniProt Q7M8Y7, EC 2.5.1.19
  3-phosphoshikimate + phosphoenolpyruvate => 5-O-(1-carboxyvinyl)-3-phosphoshikimate + phosphate [RHEA:21256]
  Location: Cytoplasm
  Function: Catalyzes the transfer of the enolpyruvyl moiety of phosphoenolpyruvate (PEP) to the 5-hydroxyl of shikimate-3-phosphate (S3P) to produce enolpyruvyl shikimate-3-phosphate and inorganic phosphate.
  Evidence for the pathway: by sequence model
Step 7 of 7: Chorismate synthase, gene aroC (WS1897), UniProt Q7M841, EC 4.2.3.5
  5-O-(1-carboxyvinyl)-3-phosphoshikimate = chorismate + phosphate [RHEA:21020]
  Cofactors: FMNH2
  Evidence for the pathway: by sequence model
